Protein: CLDN4 (claudin 4)
Species: Homo sapiens
Database: PhosphoSitePlus regulatory sites
Protein type: Cytoskeletal; Membrane protein, integral; Membrane protein, multi-pass
UniProt: O14493

Modified sites with a known effect (2):
- S194 phosphorylation: PRTDKPYsAKYSAAR | function: intracellular localization | process: cytoskeletal reorganization | PMID 18786529
- Y208 phosphorylation: RSAAASNyV______ | function: molecular association, regulation | process: cell adhesion, altered | protein binding: ZO1 (disrupted) | note: Phosphorylation of site increases paracellular permeability through tight junctions. | PMID 16236711
